# agouti-related protein
Type: peptide

Targets:
1. MC3 receptor [MC3R] (antagonist, inverse agonist; pIC50 7.7; human; PMID 9819197)
2. MC4 receptor [MC4R] (antagonist, inverse agonist; pIC50 9.3; human; PMID 9299416)
3. MC5 receptor [MC5R] (antagonist, inverse agonist; pIC50 6.5; human; PMID 9892020)